Organism: Mus musculus

Components:
the complex Ndc80 complex (CPX-551)
the complex Kinetochore MIS12 complex (CPX-5701)
the complex Kinetochore KNL1 complex (CPX-5702)

All protein subunits: Dsn1, Knl1, Mis12, Ndc80, Nsl1, Nuf2, Pmf1, Spc24, Spc25, Zwint
Evidence: biological system reconstruction evidence based on inference from background scientific knowledge used in manual assertion (ECO:0005547)
References: PMID 23418356

Complex: KMN complex
Complex Portal accession: CPX-5703
Also called: KMN protein network; Knl1, Mis12 and Ndc80 supercomplex; NMS complex

Part of the protein architecture within kinetochores that links centromeric DNA to the plus ends of spindle microtubules.

Gene Ontology: kinetochore (GO:0000776)